Caption: Distinctive features between metabolism in normal and cancer cells. The greater thickness of the arrows indicates the greater frequency of metabolic pathway occurring. PPP: pentose phosphate pathway; OxoPhos: oxidative phosphorylation; FA: fatty acids.
Paper: Cancer Cell Metabolism Reprogramming and Its Potential Implications on Therapy in Squamous Cell Carcinoma of the Head and Neck: A Review. Francesco Perri, et al. Cancers (Basel). 2022 Aug;14(15):3560. PMC9332433, F1
Pathway figure: Cancer Cell Metabolism Reprogramming and Its Potential Implications on Therapy in Squamous Cell Carcinoma of the Head and Neck: A Review
